# Doxpicomine hydrochloride (USAN)
KEGG drug D03900

Properties:
  Formula: C12H18N2O2. HCl
  Exact mass: 258.1135
  Mol weight: 258.74

Efficacy:
  Analgesic

Cross-references:
  CAS: 69494-04-8
  PubChem: 17397984
  LigandBox: D03900
